Regulated entity: AMPH
Type: protein
Organism: Homo sapiens
Identifier: P49418
Protein name: Amphiphysin

Curated causal relations that act on it:
1. CDKL5 (Cyclin-dependent kinase-like 5) down-regulates the activity of AMPH by phosphorylation at Ser293 (PAPARPRsPSQTRKG).
  Evidence (PMID 23651931; Mus musculus): This 120-kDa protein was identified as amphiphysin 1 (Amph1) by LC-MS/MS analysis, and the site of phosphorylation by CDKL5 was determined to be Ser-293.  The phosphorylation mimic mutants, Amph1(S293E) and Amph1(S293D), showed significantly reduced affinity for endophilin, a protein involved in synaptic vesicle endocytosis
2. CSNK2A1 (Casein kinase II subunit alpha) down-regulates AMPH by phosphorylation at Thr350 (PEVKKEEtLLDLDFD), Thr387 (LPWDLWTtSTDLVQP).
  Evidence (PMID 16945112; Homo sapiens, HeLa cell): Amphiphysins interact directly with clathrin and have a function in clathrin-mediated synaptic vesicle recycling and clathrin-mediated endocytosis. The n-terminal domain of clathrin bound to unphosphorylated amphiphysin-1, but not to the phosphorylated protein. The assumption that casein kinase 2 phosphorylates amphiphysin-1 at t350 and t387 was corroborated by experiments showing that: casein kinase 2 phosphorylated these residues directly in vitro,. upon activation by nerve growth factor, casein kinase 2 phosphorylates amphiphysin-1 and thereby regulates the endocytosis of clathrin-coated vesicles via the interaction between clathrin and amphiphysin.
3. DYRK1A (Dual specificity tyrosine-phosphorylation-regulated kinase 1A) down-regulates AMPH by phosphorylation at Thr310 (VPPLPKVtPTKELQQ), Ser285 (NHTLAPAsPAPARPR), Ser262 (LRIAKTPsPPEEPSP), Ser295 (PARPRSPsQTRKGPP), Ser272 (EEPSPLPsPTASPNH), Ser276 (PLPSPTAsPNHTLAP).
  Evidence (PMID 15262992; Homo sapiens, brain): Recent studies show that phosphorylation of amphiphysin1 prd by cdk5 inhibited the association of amphiphysin1 with ap-2 in synaptic vesicle endocytosis (7, 8) similar to that by mapk (present report). Cdk5 appears to phosphorylate amphiphysin1 at serines 261, 272, 276, and 285 and threonine 310, located in the prd
  Evidence (PMID 16733250; Homo sapiens, brain): Here we report that amphiphysin i (amph i) is also a mnb/dyrk1a substrate. This kinase phosphorylated native amph i in rodent brains and recombinant human amph i expressed in escherichia coli. Serine 293 (ser-293) was identified as the major site, whereas serine 295 and threonine 310 were found as minor kinase sitesamph i phosphorylated by mnb/dyrk1a decreased endophilin binding in vitro. From these results we conclude that amph i at ser-293 is phosphorylated by mnb/dyrk1a and that the phosphorylation has physiological significance in controlling the interaction of amphiphysin with endocytic accessory proteins.
4. DYRK1A (Dual specificity tyrosine-phosphorylation-regulated kinase 1A) down-regulates the activity of AMPH by phosphorylation at Ser293 (PAPARPRsPSQTRKG).
  Evidence (PMID 16733250; Homo sapiens): Here we report that amphiphysin i (amph i) is also a mnb/dyrk1a substrate. This kinase phosphorylated native amph i in rodent brains and recombinant human amph i expressed in escherichia coli. Serine 293 (ser-293) was identified as the major site, whereas serine 295 and threonine 310 were found as minor kinase sitesamph i phosphorylated by mnb/dyrk1a decreased endophilin binding in vitro. From these results we conclude that amph i at ser-293 is phosphorylated by mnb/dyrk1a and that the phosphorylation has physiological significance in controlling the interaction of amphiphysin with endocytic accessory proteins.
5. ERK1/2 (protein family: MAPK3, MAPK1) down-regulates AMPH by phosphorylation.
  Evidence (PMID 15262992; Homo sapiens, brain; inferred from 70% family members): Thus, we propose that mapk phosphorylation of amphiphysin1 controls ngf receptor/trka-mediated endocytosis by terminating the amphiphysin1-ap-2 interaction.Our results indicate that phosphorylation of amphiphysin 1 at ser-285 and/or ser-293 affects the function of amphiphysin1.Mapk phosphorylation of ser-285 and ser-293 could modulate the interaction between prd and ap-2, resulting in the dissociation of amphiphysin1 from ap-2.
6. Gbeta (protein family: GNB5, GNB3, GNB1, GNB2, GNB4) down-regulates AMPH by phosphorylation.
  Evidence (PMID 15262992; Homo sapiens, brain; inferred from 70% family members): Thus, we propose that mapk phosphorylation of amphiphysin1 controls ngf receptor/trka-mediated endocytosis by terminating the amphiphysin1-ap-2 interaction.Our results indicate that phosphorylation of amphiphysin 1 at ser-285 and/or ser-293 affects the function of amphiphysin1.Mapk phosphorylation of ser-285 and ser-293 could modulate the interaction between prd and ap-2, resulting in the dissociation of amphiphysin1 from ap-2.
7. MAPK1 (Mitogen-activated protein kinase 1) down-regulates AMPH by phosphorylation at Ser295 (PARPRSPsQTRKGPP).
  Evidence (PMID 15262992; Homo sapiens, brain): Thus, we propose that mapk phosphorylation of amphiphysin1 controls ngf receptor/trka-mediated endocytosis by terminating the amphiphysin1-ap-2 interaction.Our results indicate that phosphorylation of amphiphysin 1 at ser-285 and/or ser-293 affects the function of amphiphysin1.Mapk phosphorylation of ser-285 and ser-293 could modulate the interaction between prd and ap-2, resulting in the dissociation of amphiphysin1 from ap-2.
8. MAPK1 (Mitogen-activated protein kinase 1) down-regulates the activity of AMPH by phosphorylation at Ser293 (PAPARPRsPSQTRKG).
  Evidence (PMID 15262992; Homo sapiens): Thus, we propose that mapk phosphorylation of amphiphysin1 controls ngf receptor/trka-mediated endocytosis by terminating the amphiphysin1-ap-2 interaction.Our results indicate that phosphorylation of amphiphysin 1 at ser-285 and/or ser-293 affects the function of amphiphysin1.Mapk phosphorylation of ser-285 and ser-293 could modulate the interaction between prd and ap-2, resulting in the dissociation of amphiphysin1 from ap-2.
9. MAPK3 (Mitogen-activated protein kinase 3) down-regulates AMPH by phosphorylation at Ser295 (PARPRSPsQTRKGPP).
  Evidence (PMID 15262992; Homo sapiens, brain): Thus, we propose that mapk phosphorylation of amphiphysin1 controls ngf receptor/trka-mediated endocytosis by terminating the amphiphysin1-ap-2 interaction.Our results indicate that phosphorylation of amphiphysin 1 at ser-285 and/or ser-293 affects the function of amphiphysin1.Mapk phosphorylation of ser-285 and ser-293 could modulate the interaction between prd and ap-2, resulting in the dissociation of amphiphysin1 from ap-2.
10. MAPK3 (Mitogen-activated protein kinase 3) down-regulates the activity of AMPH by phosphorylation at Ser293 (PAPARPRsPSQTRKG).
  Evidence (PMID 15262992; Homo sapiens): Thus, we propose that mapk phosphorylation of amphiphysin1 controls ngf receptor/trka-mediated endocytosis by terminating the amphiphysin1-ap-2 interaction.Our results indicate that phosphorylation of amphiphysin 1 at ser-285 and/or ser-293 affects the function of amphiphysin1.Mapk phosphorylation of ser-285 and ser-293 could modulate the interaction between prd and ap-2, resulting in the dissociation of amphiphysin1 from ap-2.
11. CDK5 (Cyclin-dependent kinase 5) acts, with unknown effect, on AMPH by phosphorylation at Ser285 (NHTLAPAsPAPARPR), Ser276 (PLPSPTAsPNHTLAP), Ser272 (EEPSPLPsPTASPNH).
  Evidence (PMID 11113134; in vitro): Amphiphysin is phosphorylated by cdk5 in a region including serines 272, 276, and 285. Amphiphysin 1 is also phosphorylated by the cdc2/cyclin B kinase complex in the same region and undergoes mitotic phosphorylation in dividing cells.
12. CyclinB/CDK1 (complex: CDK1, CCNB1) acts, with unknown effect, on AMPH by phosphorylation at Ser276 (PLPSPTAsPNHTLAP), Ser272 (EEPSPLPsPTASPNH), Ser285 (NHTLAPAsPAPARPR).
  Evidence (PMID 11113134; in vitro): Amphiphysin is phosphorylated by cdk5 in a region including serines 272, 276, and 285. Amphiphysin 1 is also phosphorylated by the cdc2/cyclin B kinase complex in the same region and undergoes mitotic phosphorylation in dividing cells.